4-Hydroxypyridine degradation pathway (EAWAG Biocatalysis/Biodegradation Database)

4-Hydroxypyridine is an aromatic N-heterocycle, a significant class of industrial pollutants. 4-Hydroxypyridine and its derivatives inhibit photosystem II in plants (M. Soskic and A. Sabljic (1995) Pesticide Science (Croatia), 45(2), 133-41).
4-Hydroxypyridine is hazardous since it can irritate eyes, skin, lung, and gastrointestinal tract (MSDS for 4-Hydroxypyridine). Microbial utilization of hydroxypyridines is initiated by the hydroxylation of the aromatic structure, yielding di- and trihydroxylated intermediates of the ring (Watson et al., 1974a), followed by ring fission with the ultimate products being pyruvate, formate, and ammonia. Bacteria that degrade hydroxypyridine isomers are uncommon. Achromobacter sp. IN13 and Achromobacter sp. can hydroxylate 2-Hydroxypyridine and 3-Hydroxypyridine to the 2,3-diol (Houghton & Cain, 1972). As shown here, Agrobacterium sp. 35S hydroxylates 4-Hydroxypyridine to form 3,4-Dihydroxypyridine, which undergoes meta cleavage (Watson et al., 1974b).
Organisms known to start this pathway: Agrobacterium sp. 35S.

Reactions in order from the starting compound:
1. 4-Hydroxypyridine (Oc1ccncc1) + O2 + H+ + NADPH => Pyridine-3,4-diol (Oc1ccncc1O) + H2O + NADP+; catalysed by 4-hydroxypyridine-3-hydroxylase (EC 1.14.13.-); rule bt0014: 4-Hydroxypyridine derivative to 3,4-Dihydroxypyridine derivative; reference: Watson GK, Houghton C, Cain RB. Biochem J (1974) 140(2): 265-76.
2. Pyridine-3,4-diol (Oc1ccncc1O) + O2 => 3-(N-Formyl)-formiminopyruvate (O\C(=C\C=N/C=O)C([O-])=O); catalysed by pyridine-3,4-diol dioxygenase (EC 1.13.11.-); rule bt0365: 3,4-Dihydroxypyridine derivative to 3(N-Formyl)-formiminopyruvate derivative; reference: Watson GK, Houghton C, Cain RB. Biochem J (1974) 140(2): 277-92.
3. 3-(N-Formyl)-formiminopyruvate (O\C(=C\C=N/C=O)C([O-])=O) + H2O => Formate ([O-]C=O) + 3-Formiminopyruvate ([O-]C(=O)C(=O)CC=N); catalysed by 3-(N-formyl)-formiminopyruvate hydrolase (EC 3.5.99.-); rule bt0390: N-Methylideneformamide derivative to Methanimine derivative; reference: Watson GK, Houghton C, Cain RB. Biochem J (1974) 140(2): 277-92.
4. 3-Formiminopyruvate ([O-]C(=O)C(=O)CC=N) + H2O => 3-Formylpyruvate ([O-]C(=O)C(=O)CC=O) + NH3; catalysed by 3-formiminopyruvate hydrolase (EC 3.5.99.-); rule bt0391: primary Imine to Aldehyde; reference: Watson GK, Houghton C, Cain RB. Biochem J (1974) 140(2): 277-92.
5. 3-Formylpyruvate ([O-]C(=O)C(=O)CC=O) + H2O => Pyruvate (CC(=O)C([O-])=O) + Formate ([O-]C=O) + H+; catalysed by acylpyruvate hydrolase (EC 3.7.1.5); rule bt0392: 3-Formylpyruvate derivative to Pyruvate + Carboxylate; reference: Watson GK, Houghton C, Cain RB. Biochem J (1974) 140(2): 277-92.

Text map:
                    4-Hydroxypyridine
	          Agrobacterium sp. 35S
                             |
                             |
                             | 4-hydroxypyridine-3-hydroxylase
                             |
                             |
                             v
                    Pyridine-3,4-diol
                             |
                             |
                             | pyridine-3,4-diol dioxygenase
                             |
                             |
                             v
               3-(N-Formyl)-formiminopyruvate
                             |
                             |
                             | 3-(N-formyl)-formiminopyruvate hydrolase
                             |
                             |
                             v

         3-Formiminopyruvate + Formate
                   |
                   |
                   | 3-formiminopyruvate hydrolase
                   |
                   |
                   v
           3-Formylpyruvate
                   |
                   |
                   | acylpyruvate hydrolase
                   |
                   |
                   v

       Pyruvate    +    Formate
          |                |
          |                |
          |                |
          |                |
          |                |
          v                v
     Intermediary     Intermediary
      Metabolism       Metabolism
        (KEGG)           (KEGG)